Reaction: dTDP-L-dihydrostreptose + Streptidine 6-phosphate <-> dTDP + O-1,4-alpha-L-Dihydrostreptosyl-streptidine 6-phosphate (SABIO-RK)